Altered Cardiac Electrical Conduction leads to Occurrence, cardiac arrhythmia
Key event relationship 3435, AOP-Wiki
Upstream event: Altered Cardiac Electrical Conduction
Downstream event: Occurrence, cardiac arrhythmia

Part of:
- Inhibition of Funny current (If) leading to Arrhythmias (AOP 560)
- HCN Channel Inhibition leading to Arrhythmias (AOP 562)